# AHNAK - Annexin A2 - S100-A10 complex
Organism: Mus musculus
Complex Portal accession: CPX-905
Also called: AHNAK-p36-p11 complex; AHNAK - Annexin A2 - S100A10 complex; AHNAK - Annexin-2 - S100-A10 complex; AHNAK - Annexin-2 - S100A10 complex; AHNAK - Annexin II - S100A10 complex
Assembly: Heteropentamer

Calcium-dependent membrane-tethering complex that acts on ruptured membranes and aids general membrane organisation. Rapid influx of Ca2+ at the rupture site activates complex formation by Ca2+ binding to Annexin A2; repair activity may also require dysferlin (O75923).

Properties: Ahnak binds the core complex of annexin A2 - S100-A10 (CPX-853) by arching its C-terminus over the S100-A10 dimer at the interface with the inner plasma membrane. Unlike other S100 protein family members, S100-A10 has no Ca2+ binding site and complex formation is required for efficient Ca2+-dependent membrane binding. Annexin A2 binds two Ca2+ ions.

Gene Ontology: actin filament binding (GO:0051015); plasma membrane protein complex (GO:0098797); calcium-dependent phospholipid binding (GO:0005544); positive regulation of plasma membrane repair (GO:1905686)

Components:
- calcium(2+) (CHEBI:29108), 4 copies
- Ahnak (UniProt E9Q616), 1 copy
- Anxa2 (Annexin A2, UniProt P07356), 2 copies
- S100a10 (Protein S100-A10, UniProt P08207), 2 copies

Evidence: biological system reconstruction evidence by experimental evidence from mixed species used in manual assertion (ECO:0005543); intact:EBI-6869830
References: PMID 22940583, PMID 3126079, PMID 11917092, PMID 23415230